# Nalpha-acyl-L-glutamine amidohydrolase (carboxylate-forming)
KEGG reaction R12478

Equation:
N-Acyl-L-glutamine + H2O <=> L-Glutamine + Carboxylate

Compounds:
H2O (C00001, H2O)
Carboxylate (C00060, CO2R)
L-Glutamine (C00064, C5H10N2O3)
N-Acyl-L-glutamine (C02716, C6H9N2O4R)

Substrate-product pairs:
L-Glutamine / N-Acyl-L-glutamine (RC00064)

Enzymes:
Nalpha-acyl-L-glutamine aminoacylase (EC 3.5.1.133)

Cross-references:
RHEA: 59987
